Pathway figure: Intracellular phosphate sensing and regulation of phosphate transport systems in plants
Paper: Intracellular phosphate sensing and regulation of phosphate transport systems in plants. Zhengrui Wang, et al. Plant Physiol. 2021 Dec;187(4):2043-2055. PMC8644344, F1
Possible Homo sapiens genes, matched automatically to the figure's text: ITPK1

Caption: InsP and PP-InsP biosynthesis pathways in plants. Schematic pathways for the synthesis of InsP6 and PP-InsP in plants. The biosynthesis of InsP consists of a “lipid-dependent pathway” based on biochemical activities of homologous enzymes in Arabidopsis and a “lipid-independent pathway” identified in duckweed (Spirodela polyrhiza) (; ; ). There are two classes of kinases that synthesize the PP-InsP in eukaryotes: IP6K that phosphorylates InsP6 to generate 5PP-InsP5 (InsP7) and PPIP5K that can phosphorylate 5PP-InsP5 to produce 1,5(PP)2-InsP4 (InsP8) (). Plant genomes do not encode IP6K homologs and the InsP6 kinase activities of ITPK1 (and ITPK2) have been postulated to generate 5PP-InsP5 (; ; ). The plant PPIP5K homologs, VIP1/VIH2 and VIP2/VIH1 coordinately catalyze 5PP-InsP5 into 1,5(PP)2-InsP4 (; ; ). MIPS, inositol-3-phosphate synthases; IMP, inositol monophosphatase; MIK, myo-inositol kinase; INT2 and 4, inositol transporters; PtdIns, phosphatidylinositol; PIS, phosphatidylinositol synthase; PI4K, phosphatidylinositol 4-kinase; PIP5K, phosphatidylinositol-4-phosphate 5-kinase; PLC, phospholipase C; IPK2α and 2β, inositol polyphosphate 6-/3-kinases; ITPK1 and 4, inositol 1,3,4-trisphosphate 5-/6-kinase; IPK1, inositol pentakisphosphate 2-kinase; and VIP/VIH1 and 2, Vip1 homologs. The dashed bracket, unresolved catalytic steps mediated by ITPK4. The dashed arrow, an uptake process; reversible arrows, kinase/ADP phosphotransferase, and kinase/pyrophosphatase activities of ITPK1 and VIP/VIH1 and 2, respectively.
